Ganglioside GalNAc-GM1(d20:0)

SwissLipids class SLM:000758499.
Synonyms: N-acetyl-beta-D-galactosaminyl-(1->4)-beta-D-galactosyl-(1->3)-N-acetyl-beta-D-galactosaminyl-(1->4)-[N-acetyl-alpha-neuraminosyl-(2->3)]-beta-D-galactosyl-(1->4)-beta-D-glucosyl-(1<->1')-ceramide(d20:0)(1-)
Parent class: N-acetyl-beta-D-galactosaminyl-(1->4)-beta-D-galactosyl-(1->3)-N-acetyl-beta-D-galactosaminyl-(1->4)-[N-acetyl-alpha-neuraminosyl-(2->3)]-beta-D-galactosyl-(1->4)-beta-D-glucosyl-(11')-ceramide(1-)
Formula: C66H114N4O36R
SMILES: [C@@]1(O[C@H]2[C@H]([C@H](O[C@H]([C@@H]2O)O[C@@H]3[C@H](O[C@@H](OC[C@@H]([C@@H](CCCCCCCCCCCCCCCCC)O)NC(=O)*)[C@@H]([C@H]3O)O)CO)CO)O[C@H]4[C@@H]([C@H]([C@@H](O)[C@H](O4)CO)O[C@@H]5O[C@@H]([C@@H]([C@@H]([C@H]5O)O)O[C@H]6[C@@H]([C@H]([C@@H](O)[C@H](O6)CO)O)NC(C)=O)CO)NC(C)=O)(O[C@]([C@H](NC(=O)C)[C@H](C1)O)([C@@H]([C@H](O)CO)O)[H])C([O-])=O
ChEBI: CHEBI:141812
Lipid structures in the class: 85